an (8S)-8-methyldecanoyl-[acyl-carrier protein] (cpd48551) in ModelSEED biochemistry

formula C25H46N3O9PR2S, charge 0; SMILES *[NH2+][C@@H](COP(=O)([O-])OCC(C)(C)[C@@H](O)C(=O)NCCC(=O)NCCSC(=O)CCCCCC[C@@H](C)CC)C(*)=O

MetaCyc 8-Methyldecanoyl-ACPs

Consumed in:
- Malonyl-acyl-carrierprotein- + an (8S)-8-methyldecanoyl-[acyl-carrier protein] <=> CO2 + ACP + a (10S)-10-methyl-3-oxododecanoyl-[acp] (rxn57632)
- NADP + an (8S)-8-methyldecanoyl-[acyl-carrier protein] <=> NADPH + H+ + a (2E,8S)-8-methyldec-2-enoyl-[acp] (rxn58248)
- NAD + an (8S)-8-methyldecanoyl-[acyl-carrier protein] <=> NADH + H+ + a (2E,8S)-8-methyldec-2-enoyl-[acp] (rxn58252)